Possible Homo sapiens genes, matched automatically to the figure's text: IMMT, MPZ, MPHOSPH6, ZNF24, SAFB

Caption: Thiamine salvage pathway in R. bromii and B. hydrogenotrophica.Changes in expression of genes concerned with thiamine salvage in continuous co‐cultures between R. bromii and B. hydrogenotrophica. Upregulation is indicated by red arrows (R. bromii) and downregulation by green arrows (B. hydrogenotrophica). The asterisk indicates no transcript could be identified for thiE in B. hydrogenotrophica, but it cannot be ruled out that this activity is encoded by an unknown (hypothetical) protein.
Paper: Formate cross‐feeding and cooperative metabolic interactions revealed by transcriptomics in co‐cultures of acetogenic and amylolytic human colonic bacteria. Jenny A. Laverde Gomez, et al. Environ Microbiol. 2019 Jan;21(1):259-271. PMC6378601, F5
Pathway figure: Thiamine salvage pathway in R
